Compound: Aureusidin 6-O-glucoside
KEGG compound C16409
Also called: Aureusidin 6-O-beta-D-glucoside

[Properties]
- Formula: C21H20O11
- Exact mass: 448.1006
- Mol weight: 448.38

[Reactions]
- 2',4,4',6'-Tetrahydroxychalcone 4'-O-glucoside + Oxygen <=> Aureusidin 6-O-glucoside + H2O (R08008, EC 1.21.3.6)
- 2 2',3,4,4',6'-Peptahydroxychalcone 4'-O-glucoside + Oxygen <=> 2 Aureusidin 6-O-glucoside + 2 H2O (R08010, EC 1.21.3.6)

[Pathways]
- Flavonoid biosynthesis (map00941)
- Biosynthesis of secondary metabolites (map01110)

[Classification]
- Lipids > PK  Polyketides > PK12 Flavonoids > PK1213 Aurone flavonoids
- Phytochemical compounds > Flavonoids > Flavonoids > Aurones

[Cross-references]
- CAS: 633-15-8
- PubChem: 47205707
- ChEBI: 66905
- KNApSAcK: C00008046
- J-GLOBAL: J37.392C
